Pathway figure: The antimicrobial mechanism of the vagina during pregnancy
Paper: The Unique Microbiome and Innate Immunity During Pregnancy. Chunlei Mei, et al. Front Immunol. 2019;10:2886. PMC6929482, F1

Caption: The antimicrobial mechanism of the vagina during pregnancy. The mechanism mainly consists of the following three parts: (1) The first barriers: tight junctions of epithelial cells, movement of microvilli, and the package of mucus, as well as natural antimicrobial peptides from epithelial cells; (2) Exclusive effect of Lactobacillus on other pernicious biota: lactic acid, acidolin, lactacin, H2O2; (3) The pathway including innate immune cells in the vagina, innate immune response, and acquired immune response. To be exact, antigen-derived cells, which make a sense by innate immunity, present pathogen antigens to acquired immune cells to kill, and crack pathogens.
